Xiap: innate immunity interactions
Curated in InnateDB. Organism: Mus musculus.

- DIABLO physically interacts with Xiap (physical interaction). anti tag coimmunoprecipitation, kidney cell line, PMID 11604410
- HTRA2 physically interacts with Xiap (physical interaction). anti tag coimmunoprecipitation, kidney cell line, PMID 11604410
- Xiap interacts with Tgfbr1 (physical association). coimmunoprecipitation, epithelial cell, breast adenocarcinoma cell line, PMID 19531477; affinity chromatography technology, PMID 19531477
- Xiap physically interacts with Diablo (physical interaction). anti tag coimmunoprecipitation, kidney cell line, PMID 10929712
- Xiap physically interacts with Notch1 (physical interaction). anti tag coimmunoprecipitation, kidney cell line, PMID 17318174; gst pull down, PMID 17318174